Curated chemical-gene interactions, Comparative Toxicogenomics Database
Organism: Homo sapiens

Interactions in context:
- the compound inhibits the reaction [[Dexamethasone co-treated with Rosiglitazone co-treated with 1-Methyl-3-isobutylxanthine co-treated with INS protein] results in increased expression of and results in increased secretion of ADIPOQ protein] (PMID 29782964)
- [Herbicides results in increased abundance of the compound] which affects the methylation of EBF2 gene (PMID 34516295)
- [Herbicides results in increased abundance of the compound] which affects the methylation of RUVBL1-AS1 gene (PMID 34516295)
- [Herbicides results in increased abundance of the compound] which affects the methylation of TMEM51-AS1 gene (PMID 34516295)

Effects on cell and tissue processes:
- the compound affects DNA methylation on cytosine within a CG sequence, in Blood Cells (PMID 34516295)

Compound: Dicamba (MeSH D003996)
